CD69 (Homo sapiens): relations recorded in Comparative Toxicogenomics Database
This database curates links between chemicals and genes. Its gene-to-gene pairs are inferred by rule, often only because both genes are linked to the same chemical, so the cited papers may not show a direct effect.

CD69 has its expression controlled by BCL6 [PMID 25543051]; CD40LG; IFNA2 [PMID 14669796].
CD69 is affected by (-)-anisomycin [PMID 24247028]; (-)-demecolcine [PMID 23649840]; 1-(5-Isoquinolinesulfonyl)-2-Methylpiperazine [PMID 15790520]; 2,3,7,8-tetrachlorodibenzodioxine [PMID 21807014, 29107001]; 3,3',5,5'-tetrabromobisphenol A [PMID 25424538]; 4,4'-sulfonyldiphenol [PMID 31601247]; 5-aza-2'-deoxycytidine [PMID 17145863]; Arsenic [PMID 18414638, 27838757]; Calcimycin [PMID 23941771, 25410152]; Dasatinib [PMID 17962511]; Delta(9)-tetrahydrocannabinol [PMID 15454482]; N(alpha)-methyl-L-tryptophan [PMID 31054353]; Resveratrol [PMID 17088997]; S-(1,2-dichlorovinyl)-L-cysteine [PMID 35811015]; Tolmetin glucuronide [PMID 26528891]; Vincristine [PMID 23649840]; all-trans-retinoic acid [PMID 15498508, 33167477]; arsenite(3-) [PMID 23974009]; benzene [PMID 19162166, 21843810]; benzo[a]pyrene [PMID 22316170, 24356939, 27901495]; birabresib [PMID 27067814]; bortezomib [PMID 20977926]; capsiate [PMID 12115659]; cisplatin [PMID 30871063]; cyclophosphamide [PMID 24356939].
CD69 is affected by cyclosporin A [PMID 24356939, 25224403]; dacarbazine [PMID 14669796, 17973783]; deoxynivalenol [PMID 22846391, 24247028]; dexamethasone [PMID 12782123]; dieldrin [PMID 31068361]; diuron [PMID 35967413]; enniatin [PMID 36016515]; ethyl methanesulfonate [PMID 23649840]; formaldehyde [PMID 23649840]; fulvestrant [PMID 31601247]; hexachlorocyclohexane [PMID 24356939]; ionomycin [PMID 24247028, 26343699]; isotretinoin [PMID 17973783]; lipopolysaccharide [PMID 35811015]; malathion [PMID 37047231]; methyl methanesulfonate [PMID 23649840]; mifepristone [PMID 17584828]; naphthoquinone [PMID 23811387]; nickel atom [PMID 23195993, 25583101]; nickel sulfate [PMID 16780908]; ochratoxin A [PMID 24356939]; paracetamol [PMID 17093179]; phorbol 13-acetate 12-myristate [PMID 12749906, 17962511, 23941771, 26343699, 31068361]; prostratin [PMID 27067814]; silicon dioxide [PMID 15790520, 23806026].
CD69 is affected by sodium arsenite [PMID 16275621]; tamibarotene [PMID 15498508]; thapsigargin [PMID 24247028]; titanium dioxide [PMID 34973136]; trichloroacetic acid [PMID 26343699]; tunicamycin [PMID 33545341]; valproic acid [PMID 28001369]; zoledronic acid [PMID 24714768].